A glycan

Properties
  Mass: 356.3
  Composition: (Gal)1 (Gal3Me)1

The glycan described above: (Gal)1 (Gal3Me)1
KEGG glycan G08787

Cross-references
  CCSD
  GlyTouCan: G50583XA
  JCGGDB: JCGG-STR014256
